# PR:Q42438

Organism: Arabidopsis thaliana
Source: iPTMnet
Note: the organism is that of the substrates

Substrates (phosphorylation sites) (1):
- CAT3: S261 (PRO); PMID 25966761
